Sod3 (MGI:MGI:103181)
GO-CAM causal activity model. Organism: Mus musculus.

Annotated activities:
- Sod3 acts causally upstream of or within response to hypoxia [mutant phenotype: PMID 15016652]
- Sod3 has protein binding; input Atp7a [physical interaction: PMID 16371425]
- Sod3 has superoxide dismutase activity; occurs in fibroblast [direct assay: PMID 16371425]
Other statements:
- Sod3 (located in extracellular region) [direct assay: PMID 15016652]